CD247: innate immunity interactions
Curated in InnateDB. Organism: Homo sapiens.

Cleavage reaction involving CASP3 and CD247 (protein cleavage; CASP3 as enzyme, CD247 as enzyme target). protease assay, T cell, T-lymphocyte cell line, PMID 12208735
Cleavage reaction involving GZMB and CD247 (protein cleavage; GZMB as enzyme, CD247 as enzyme target). protease assay, T cell, T-lymphocyte cell line, PMID 12208735
Complex of 3 interactors (physical association). anti bait coimmunoprecipitation, natural killer cell, PMID 15778339; affinity chromatography technology, PMID 9625766
SH2D1A interacts with CD247 (physical association). anti bait coimmunoprecipitation, T cell, T-lymphocyte cell line, PMID 22912825
SYK physically interacts with CD247 (physical interaction). coimmunoprecipitation, T cell, T-lymphocyte cell line, PMID 7522230
ZAP70 interacts with CD247 (physical association). coimmunoprecipitation, T cell, T-lymphocyte cell line, PMID 7522230; coimmunoprecipitation, PMID 15696170